Curated chemical-gene interactions, Comparative Toxicogenomics Database
Organism: Danio rerio

The compound results in increased expression of mRNA:
- gpr84, il11b, irak3, jac9, larp6b, lepb, mmp13a.1, ntrnl3, ppp1r27b, timp2b (PMID 37605992)

The compound results in decreased expression of mRNA:
- acot16, ahr1a, akr1a1a, cacna1da, cyp2x8, ftr55, fut9d, opn1mw3, tnnc1a (PMID 37605992)

Effects on cell and tissue processes:
- the compound results in increased negative regulation of heart rate, in Embryo, Nonmammalian, Heart (PMID 37605992)

Compound: Clozapine (MeSH D003024)
